MNXR129380: 2-oxoaldehyde dehydrogenase (NAD(+))

Reaction: NADH (MNXM10) + 2 H(+) (MNXM1) + phenylglyoxylate (MNXM764) = phenylglyoxal (MNXM75004) + NAD(+) (MNXM8) + H2O (WATER)
Mass and charge balanced.
Compounds:
- NADH (MNXM10; chebi:57945), C21H27N7O14P2, charge -2, SMILES NC(=O)C1=CN([C@@H]2O[C@H](COP(=O)([O-])OP(=O)([O-])OC[C@H]3O[C@@H](N4C=NC5=C4N=CN=C5N)[C@H](O)[C@@H]3O)[C@@H](O)[C@H]2O)C=CC1
- H(+) (MNXM1; mnx:PROTON), H, charge 1, SMILES [H+]
- phenylglyoxylate (MNXM764; chebi:36656), C8H5O3, charge -1, SMILES O=C([O-])C(=O)C1=CC=CC=C1
- phenylglyoxal (MNXM75004; chebi:88868), C8H6O2, charge 0, SMILES O=CC(=O)C1=CC=CC=C1
- NAD(+) (MNXM8; chebi:57540), C21H26N7O14P2, charge -1, SMILES NC(=O)C1=CC=C[N+]([C@@H]2O[C@H](COP(=O)([O-])OP(=O)([O-])OC[C@H]3O[C@@H](N4C=NC5=C4N=CN=C5N)[C@H](O)[C@@H]3O)[C@@H](O)[C@H]2O)=C1
- H2O (WATER; mnx:WATER), H2O, charge 0, SMILES [H]O[H]
EC numbers: 1.2.1.23 (2-oxoaldehyde dehydrogenase (NAD(+)))

The same reaction in each source database:
- SABIO-RK 10036: NAD+ + H2O + Phenylglyoxal = NADH + H+ + alpha-Oxo-benzeneacetic acid
